Ferroptosis and its molecular regulation by Nrf2
Targeting Nrf2 to Suppress Ferroptosis and Mitochondrial Dysfunction in Neurodegeneration. Moataz Abdalkader, et al. Front Neurosci. 2018;12:466. PMC6048292, F1

Ferroptosis and its molecular regulation by Nrf2. Glutathione peroxidase 4 (Gpx4) utilizes the major cellular antioxidant glutathione (GSH) as a substrate to reduce lipid hydroperoxides (LOOH). Oxidized glutathione (GSSG) generated by Gpx4 is reduced back to glutathione by glutathione reductase (GR) in a reaction requiring NADPH, which can be regenerated by glucose-6-phosphate dehydrogenase (G6PD) and phosphogluconate dehydrogenase (PGD) of the pentose-phosphate pathway, and malic enzyme (ME). The tripeptide glutathione is synthesized by the consecutive action of glutamate-cysteine ligase (GCL) and glutathione synthetase (GSS), where the ligation of cysteine (Cys) and glutamate (Glu) by glutamate-cysteine ligase is the rate-limiting step of glutathione synthesis. The cellular import of cystine by the glutamate-cystine antiporter system xc- constitutes an significant route of cysteine supply for glutathione synthesis. Cysteine is also required for other important cellular antioxidants including thioredoxin (Trx) and thioredoxin reductase (TrxR). Ferroptosis occurs when the Gpx4-catalyzed reduction of lipid hydroperoxides is insufficient to prevent the iron-mediated generation of lipid radicals (LO∙). This leads to the propagation of lipid peroxidation and culminates in ferroptosis. Ferroptosis can be experimentally induced by inhibiting Gpx4 via the small molecule inhibitor RSL3, or by limiting glutathione supply to Gpx4. The latter is induced by direct [e.g., buthionine sulfoximine (BSO)] or indirect (e.g., by limiting cysteine availability) inhibition of glutathione synthesis. Cysteine supply is disrupted by inhibitors of system xc- including erastin, sulfasalazine, and sorafenib. Ferroptosis can also be inhibited by iron chelators such as deferoxamine and deferiprone, and lipid radical scavengers such as ferrostatin-1, liproxstatin-1, and vitamin E. Factors transcriptionally regulated by Nrf2 are indicated in blue italics, whereas factors promoting ferroptosis are indicated in red. Clearly Nrf2 signaling is likely to have an integral and pervasive impact on the manifestation of ferroptosis.

Possible Homo sapiens genes, matched automatically to the figure's text: GSS, PGD, G6PD, GPX4
Possible Mus musculus genes, matched automatically to the figure's text: Gss, Pgd, Gpx4
